Organism: Citrifermentans bemidjiense (strain ATCC BAA-1014 / DSM 16622 / JCM 12645 / Bem) (Geobacter bemidjiensis)

Sub-pathway: glycine from L-serine
Step 1 of 1: Serine hydroxymethyltransferase, gene glyA (Gbem_3102), UniProt B5E8U0, EC 2.1.2.1
  (6R)-5,10-methylene-5,6,7,8-tetrahydrofolate + glycine + H2O = (6S)-5,6,7,8-tetrahydrofolate + L-serine [RHEA:15481]
  Cofactors: pyridoxal 5'-phosphate
  Location: Cytoplasm
  Evidence for the pathway: by sequence model

Pathway: glycine biosynthesis (amino-acid biosynthesis) in Citrifermentans bemidjiense (strain ATCC BAA-1014 / DSM 16622 / JCM 12645 / Bem) (Geobacter bemidjiensis).
